Relations of Homo sapiens MBNL3 in Comparative Toxicogenomics Database, through Pathway Commons
This database curates links between chemicals and genes. Its gene-to-gene pairs are inferred by rule, often only because both genes are linked to the same chemical, so the cited papers may not show a direct effect.

MBNL3 has its expression controlled by NOG [PMID 27188386].
MBNL3 is affected by 17beta-estradiol [PMID 21185374]; 5-aza-2'-deoxycytidine [PMID 23300844]; CGP 52608 [PMID 28238834]; Copper [PMID 20971185]; Vincristine [PMID 23649840]; aflatoxin B1 [PMID 27153756]; all-trans-retinoic acid [PMID 20530235, 23724009, 33167477]; aristolochic acid A [PMID 33212167]; belinostat [PMID 26272509, 27188386]; benzo[a]pyrene [PMID 20106945, 21632981, 22316170, 26238291, 27901495]; bisphenol A [PMID 30903817, 31601247]; cisplatin [PMID 23300844, 27594783]; copper(II) sulfate [PMID 19549813]; cyclosporin A [PMID 20106945, 25562108, 27989131]; dorsomorphin [PMID 27188386]; doxorubicin [PMID 29803840]; entinostat [PMID 26272509, 27188386]; ethanol [PMID 23378141]; folic acid [PMID 23378141]; fulvestrant [PMID 31601247]; hydroquinone [PMID 31256213]; lead(0) [PMID 28903495]; mercury dibromide [PMID 26272509, 27188386]; methylmercury chloride [PMID 28001369]; panobinostat [PMID 26272509, 27188386].
MBNL3 is affected by paracetamol [PMID 22230336, 29067470, 33387578]; phenylmercury acetate [PMID 26272509, 27188386]; polychlorobiphenyl [PMID 21334430]; quercetin [PMID 21632981]; ribonucleotide; silicon dioxide [PMID 23806026]; sunitinib [PMID 31533062]; trichostatin A [PMID 24935251, 26272509, 27188386]; urethane [PMID 28818685]; valproic acid [PMID 23179753, 24383497, 24896083, 24935251, 25192806, 25979313 and 4 more]; vorinostat [PMID 18769122, 26272509, 27188386].
MBNL3 is in a complex with RORA.